Organism: Desulfomicrobium baculatum DSM 4028
Source: RegPrecise 3
Regulator type: Transcription factor
Size: 1 genes in 1 operons
Method: comparative genomics reconstruction; positions are relative to the first gene's start codon

Regulated operons:
Operon Dbac_3187
  Site: AATCATTCGAGATTATTATGAAG at -17 (score 4.4)
  Dbac_3187: Transcriptional regulator, Rrf2 family

Regulon: DVU1964/DVU1967 regulon
Regulator family: Rrf2
Regulator locus tag: Dbac_3187
Regulog: DVU1964/DVU1967 - Desulfovibrionales
